# AT1G61730 regulon

Organism: Arabidopsis thaliana
Source: AGRIS AtRegNet

Targets (24):
- REV (AT5G60690), Homeobox-leucine zipper family protein / lipid-binding START domain-containing protein: direct, Taylor-Teeples et al. 2014, PMID 25533953
- ATE2F2 (AT1G47870), winged-helix DNA-binding transcription factor family protein: direct, Taylor-Teeples et al. 2014, PMID 25533953
- GXM3 (AT1G09610), glucuronoxylan 4-O-methyltransferase-like protein (DUF579): direct, Taylor-Teeples et al. 2014, PMID 25533953
- DET3 (AT1G12840), vacuolar ATP synthase subunit C (VATC) / V-ATPase C subunit / vacuolar proton pump C subunit (DET3): direct, Taylor-Teeples et al. 2014, PMID 25533953
- CCR1 (AT1G15950), cinnamoyl coa reductase 1: direct, Taylor-Teeples et al. 2014, PMID 25533953
- MYB52 (AT1G17950), myb domain protein 52: direct, Taylor-Teeples et al. 2014, PMID 25533953
- GUT2 (AT1G27440), Exostosin family protein: direct, Taylor-Teeples et al. 2014, PMID 25533953
- PHV (AT1G30490), Homeobox-leucine zipper family protein / lipid-binding START domain-containing protein: direct, Taylor-Teeples et al. 2014, PMID 25533953
- 4CL1 (AT1G51680), 4-coumarate:CoA ligase 1: direct, Taylor-Teeples et al. 2014, PMID 25533953
- KNAT7 (AT1G62990), homeobox knotted-like protein: direct, Taylor-Teeples et al. 2014, PMID 25533953
- VND7 (AT1G71930), vascular related NAC-domain protein 7: direct, Taylor-Teeples et al. 2014, PMID 25533953
- C4H (AT2G30490), cinnamate-4-hydroxylase: direct, Taylor-Teeples et al. 2014, PMID 25533953
- PHB (AT2G34710), Homeobox-leucine zipper family protein / lipid-binding START domain-containing protein: direct, Taylor-Teeples et al. 2014, PMID 25533953
- CYP98A3 (AT2G40890), cytochrome P450, family 98, subfamily A, polypeptide 3: direct, PMID 25533953
- MYB83 (AT3G08500), myb domain protein 83: direct, Taylor-Teeples et al. 2014, PMID 25533953
- PGSIP1 (AT3G18660), plant glycogenin-like starch initiation protein 1: direct, Taylor-Teeples et al. 2014, PMID 25533953
- AT4G26220, S-adenosyl-L-methionine-dependent methyltransferases superfamily protein: direct, Taylor-Teeples et al. 2014, PMID 25533953
- PGSIP3 (AT4G33330), plant glycogenin-like starch initiation protein 3: direct, Taylor-Teeples et al. 2014, PMID 25533953
- MYB46 (AT5G12870), myb domain protein 46: direct, Taylor-Teeples et al. 2014, PMID 25533953
- NAC083 (AT5G13180), NAC domain containing protein 83: direct, Taylor-Teeples et al. 2014, PMID 25533953
- IRX6 (AT5G15630), COBRA-like extracellular glycosyl-phosphatidyl inositol-anchored protein family: direct, Taylor-Teeples et al. 2014, PMID 25533953
- MYB43 (AT5G16600), myb domain protein 43: direct, Taylor-Teeples et al. 2014, PMID 25533953
- IRX3 (AT5G17420), Cellulose synthase family protein: direct, Taylor-Teeples et al. 2014, PMID 25533953
- CESA4 (AT5G44030), cellulose synthase A4: direct, Taylor-Teeples et al. 2014, PMID 25533953

Regulator gene: DNA-binding storekeeper protein-related transcriptional regulator
